SynGO synapse annotation of CHRM1
Organism: Macaca mulatta
Type: Gene Ontology causal activity model
Rationale: Figure 2: muscarinic M1 receptor (M1R, gene CHRM1) DAB immunolabeling in the primate dorsolateral prefrontal cortex showed localization at dendritic spines, putative GABAergic postsynapses, dendrites and astrocytes (Fig. S2). The omission of the primary antibody or substitution with non-immune serum abolished all reactivity. Based on the known transmembrane topology of this protein, "integral component of ... membrane" term was selected.. Experimental description: Brain tissue from four adult Rhesus macaques (10-22 y.o., female) CHRM1 antibody: Sigma Aldrich Cat # M9808; RRID:AB_260731

Annotated activities:
1. activity of CHRM1 [electron microscopy, immunodetection assay: PMID 32197063]
   occurs in: postsynaptic membrane (part of glutamatergic synapse (part of cerebral cortex)) [PMID 32197063]

2. activity of CHRM1 [electron microscopy, immunodetection assay: PMID 32197063]
   occurs in: postsynaptic membrane (part of GABA-ergic synapse (part of cerebral cortex)) [PMID 32197063]

Gene products: CHRM1